Source: MetaCyc pathway diagram

Processes:
1. malonyl-CoA + stearoyl-CoA + H+ => CO2 + 3-oxoicosanoyl-CoA + coenzyme A
   catalysed by: YCR034W [endoplasmic reticulum membrane]; At4g34520; very-long-chain 3-ketoacyl-CoA synthase; YLR372W [endoplasmic reticulum membrane]
2. 3-oxoicosanoyl-CoA + H+ + NADPH => NADP+ + (3R)-3-hydroxy-arachidoyl-CoA
   catalysed by: AT1G67730; YBR159W
3. (3R)-3-hydroxy-arachidoyl-CoA => H2O + trans-arachido-2-enoyl-CoA
   catalysed by: :YJL097W [endoplasmic reticulum membrane]; HACD [endoplasmic reticulum membrane]
4. NADPH + trans-arachido-2-enoyl-CoA + H+ => icosanoyl-CoA + NADP+
   catalysed by: AT3G55360 [endoplasmic reticulum membrane]; YDL015C [endoplasmic reticulum membrane]
5. H+ + icosanoyl-CoA + malonyl-CoA => coenzyme A + 3-oxo-behenoyl-CoA + CO2
   catalysed by: YCR034W [endoplasmic reticulum membrane]; very-long-chain 3-ketoacyl-CoA synthase; YLR372W [endoplasmic reticulum membrane]
6. H+ + NADPH + 3-oxo-behenoyl-CoA => (3R)-3-hydroxy-behenoyl-CoA + NADP+
   catalysed by: YBR159W; AT1G67730
7. (3R)-3-hydroxy-behenoyl-CoA => trans-docos-2-enoyl-CoA + H2O
   catalysed by: HACD [endoplasmic reticulum membrane]; :YJL097W [endoplasmic reticulum membrane]
8. trans-docos-2-enoyl-CoA + NADPH + H+ => docosanoyl-CoA + NADP+
   catalysed by: AT3G55360 [endoplasmic reticulum membrane]; YDL015C [endoplasmic reticulum membrane]
9. H+ + docosanoyl-CoA + malonyl-CoA => CO2 + coenzyme A + 3-oxo-lignoceroyl-CoA
   catalysed by: YLR372W [endoplasmic reticulum membrane]
10. NADPH + H+ + 3-oxo-lignoceroyl-CoA => NADP+ + (3R)-3-hydroxy-lignoceroyl-CoA
   catalysed by: YBR159W; AT1G67730
11. (3R)-3-hydroxy-lignoceroyl-CoA => H2O + trans-lignocer-2-enoyl-CoA
   catalysed by: :YJL097W [endoplasmic reticulum membrane]; HACD [endoplasmic reticulum membrane]
12. H+ + NADPH + trans-lignocer-2-enoyl-CoA => lignoceroyl-CoA + NADP+
   catalysed by: YDL015C [endoplasmic reticulum membrane]; AT3G55360 [endoplasmic reticulum membrane]
13. malonyl-CoA + H+ + lignoceroyl-CoA => coenzyme A + 3-oxo-cerotoyl-CoA + CO2
   catalysed by: YLR372W [endoplasmic reticulum membrane]; CER6
14. 3-oxo-cerotoyl-CoA + NADPH + H+ => (3R)-3-hydroxy-cerotoyl-CoA + NADP+
   catalysed by: YBR159W; AT1G67730
15. (3R)-3-hydroxy-cerotoyl-CoA => trans-cerot-2-enoyl-CoA + H2O
   catalysed by: :YJL097W [endoplasmic reticulum membrane]; HACD [endoplasmic reticulum membrane]
16. NADPH + trans-cerot-2-enoyl-CoA + H+ => NADP+ + cerotoyl-CoA
   catalysed by: YDL015C [endoplasmic reticulum membrane]; AT3G55360 [endoplasmic reticulum membrane]

This is the pathway very long chain fatty acid biosynthesis II

Identifier: PWY-7036
